Level of organisation: Tissue
Organ: lung
Component: object epithelial lining fluid (UBERON:0035963), action decreased
Upstream events: Cystic Fibrosis Transmembrane Regulator Function, Decreased
Downstream events: Cilia Beat Frequency, Decreased
Taxa (evidence): Homo sapiens (high), Mus musculus (low), Sus scrofa (low), Ovis aries (low), Cavia porcellus (low), Bos taurus (low)
Life stages: All life stages (low)
Sex: Mixed (low)

Name: Airway Surface Liquid Height, Decreased
Key event 1907, AOP-Wiki

Part of:
- Oxidative stress Leading to Decreased Lung Function via CFTR dysfunction (AOP 424, as key event)

How it works:
The airway surface liquid (ASL) is a liquid layer on the apical side of the respiratory epithelium, reportedly between 5 to 100 μm in depth (Widdicombe and Widdicombe, 1995), and consists of an inner aqueous periciliary liquid layer (PCL) that spans the length of cilia and the outer gel-like mucus layer. The PCL has a low viscosity and enables cilia beating, thereby facilitating the forward movement of the outer mucus layer toward the glottis and, ultimately, its removal by cough or ingestion (Antunes and Cohen, 2007). Both ASL composition and height are considered critical for its function (Fischer and Widdicombe, 2006).
Under physiological conditions, ASL composition and height are regulated via vectorial transport of electrolytes, driven by transepithelial transport and apical secretion of Cl− by (predominantly) CFTR, resulting in passive H2O secretion and, consequently, increased ASL height. Absorption of Na+ at the apical side by the epithelial sodium channel ENaC and ENaC’s interaction with the basolateral Na+/K+-ATPase exchanging Na+ for K+ leads to net absorption of Na+, which in turn drives fluid absorption and therefore decreases ASL height (Althaus, 2013; Hollenhorst et al., 2011). Impairment of CFTR or ENaC function can lead to the dysfunction of the other ion channel (increased CFTR activity leads to decreased ENaC activity and vice versa) (Boucher R., 2003; Boucher, 2004; Schmid et al., 2011), resulting in permanently perturbed ASL height.

How it is measured or detected:
There is no standardized protocol for the determination of ASL height. In several experimental in vitro studies, confocal fluorescence microscopy scanning in the vertical plane (i.e., in XZ mode) was used to measure ASL height in human and mouse 3D organotypic airway epithelial models, and changes in ASL height could be calibrated using a fluorophore-dextran conjugate to estimate changes in ASL volume (Garcia-Caballero et al., 2009; Lazarowski et al., 2004; Matsui et al., 1998; Roomans et al., 2004; Saint-Criq et al., 2013; Tarran and Boucher, 2002; Tarran et al., 2005; Tarran et al., 2001; Tarran et al., 2006; Zhang et al., 2013). A similar approach was taken for the measurement of ASL height in freshly excised human trachea and bronchi, excised pig tracheas and mouse tracheas in vivo (Jayaraman et al., 2001; Song et al., 2009). A detailed protocol is provided by (Tarran and Boucher, 2002).
In addition, ASL height was measured using micro-optical coherence tomography in differentiated human bronchial epithelial cells (Raju et al., 2016), synchrotron phase contrast x-ray imaging in excised mouse tracheas (Morgan et al., 2013; Siu et al., 2008) and live mice (Donnelley et al., 2014), and low-temperature scanning electron microscopy in excised, rapidly frozen specimens of bovine tracheal epithelium (Wu et al., 1996; Wu et al., 1998) and guinea pig lungs (Yager et al., 1994). Furthermore, a specifically designed chamber allowed for evaluation of ASL height in excised guinea pig and sheep tracheas using videomicroscopy under a cold light source or strobe lights (Seybold et al., 1990; Shephard and Rahmoune, 1994), whereas a microelectrode technique was employed to determine ASL height in live guinea pigs (Rahmoune and Shephard, 1995).

Taxonomic applicability:
To date, ASL has been investigated in several species including mice, rats, guinea pigs, ferrets, cats, dogs, cows, monkeys, and humans. Although most studies provide data on its composition rather than its height, it is reasonable to assume that regulation of ASL height is equally critical to MCC across these species.
There are no data related to ASL regulation and homeostasis relative to organismal health, but it is reasonable to assume that decreased ASL, through its impact on MCC, can affect all life stages.
There are no gender-specific data on the regulation of ASL height to our knowledge, but it is reasonable to assume that there is no gender difference.

References:
Althaus, M. (2013). ENaC inhibitors and airway re-hydration in cystic fibrosis: state of the art. Curr. Mol. Pharmacol. 6, 3-12.
Antunes, M.B. and Cohen, N.A. (2007). Mucociliary clearance–a critical upper airway host defense mechanism and methods of assessment. Curr. Opin. Allergy Clin. Immunol. 7, 5-10.
Boucher, R. (2003). Regulation of airway surface liquid volume by human airway epithelia. Pflügers Arch. 445, 495-498.
Boucher, R.C. (2004). New concepts of the pathogenesis of cystic fibrosis lung disease. Eur. Respir. J. 23, 146-158.
Donnelley, M., Morgan, K.S., Siu, K.K.W., Farrow, N.R., Stahr, C.S., Boucher, R.C., et al. (2014). Non-invasive airway health assessment: Synchrotron imaging reveals effects of rehydrating treatments on mucociliary transit in-vivo. Sci. Rep. 4, 3689.
Fischer, H. and Widdicombe, J.H. (2006). Mechanisms of Acid and Base Secretion by the Airway Epithelium. J. Membr. Biol. 211, 139-150.
Garcia-Caballero, A., Rasmussen, J.E., Gaillard, E., Watson, M.J., Olsen, J.C., Donaldson, S.H., et al. (2009). SPLUNC1 regulates airway surface liquid volume by protecting ENaC from proteolytic cleavage. Proc. Natl. Acad. Sci. U.S.A. 106, 11412-11417.
Hassan, F., Xu, X., Nuovo, G., Killilea, D.W., Tyrrell, J., Da Tan, C., et al. (2014). Accumulation of metals in GOLD4 COPD lungs is associated with decreased CFTR levels. Respir. Res. 15, 69.
Hollenhorst, M.I., Richter, K. and Fronius, M. (2011). Ion transport by pulmonary epithelia. BioMed Res. Int. 174306.
Jayaraman, S., Song, Y., Vetrivel, L., Shankar, L. and Verkman, A.S. (2001). Noninvasive in vivo fluorescence measurement of airway-surface liquid depth, salt concentration, and pH. J. Clin. Invest. 107, 317-324.
Lambert, J.A., Raju, S.V., Tang, L.P., Mcnicholas, C.M., Li, Y., Courville, C.A., et al. (2014). Cystic fibrosis transmembrane conductance regulator activation by roflumilast contributes to therapeutic benefit in chronic bronchitis. Am. J. Respir. Cell Mol. Biol. 50, 549-558.
Lazarowski, E.R., Tarran, R., Grubb, B.R., Van Heusden, C.A., Okada, S. and Boucher, R.C. (2004). Nucleotide release provides a mechanism for airway surface liquid homeostasis. J. Biol. Chem. 279:36855-64.
Matsui, H., Grubb, B.R., Tarran, R., Randell, S.H., Gatzy, J.T., Davis, C.W., et al. (1998). Evidence for periciliary liquid layer depletion, not abnormal ion composition, in the pathogenesis of cystic fibrosis airways disease. Cell 95, 1005-1015.
Morgan, K.S., Donnelley, M., Paganin, D.M., Fouras, A., Yagi, N., Suzuki, Y., et al. (2013). Measuring Airway Surface Liquid Depth in Ex Vivo Mouse Airways by X-Ray Imaging for the Assessment of Cystic Fibrosis Airway Therapies. PloS ONE 8, e55822.
Rahmoune, H. and Shephard, K.L. (1995). State of airway surface liquid on guinea pig trachea. J. Appl. Physiol. 78, 2020-2024.
Raju, S.V., Lin, V.Y., Liu, L., Mcnicholas, C.M., Karki, S., Sloane, P.A., et al. (2016). The Cftr Potentiator Ivacaftor Augments Mucociliary Clearance Abrogating Cftr Inhibition by Cigarette Smoke. Am. J. Respir. Cell Mol. Biol. 56, 99-108.
Rasmussen, J.E., Sheridan, J.T., Polk, W., Davies, C.M. and Tarran, R. (2014). Cigarette smoke-induced Ca2+ release leads to cystic fibrosis transmembrane conductance regulator (CFTR) dysfunction. J. Biol. Chem. 289, 7671-7681.
Roomans, G.M., Kozlova, I., Nilsson, H., Vanthanouvong, V., Button, B. and Tarran, R. (2004). Measurements of airway surface liquid height and mucus transport by fluorescence microscopy, and of ion composition by X-ray microanalysis. J. Cystic Fibr. 3, 135-139.
Schmid, A., Clunes, L.A., Salathe, M., Verdugo, P., Dietl, P., Davis, C.W., et al. (2011). Nucleotide-mediated airway clearance. Purinergic Regulation of Respiratory Diseases. Springer, pp.95-138.
Saint-Criq, V., Kim, S.H., Katzenellenbogen, J.A. and Harvey, B.J. (2013). Non-Genomic Estrogen Regulation of Ion Transport and Airway Surface Liquid Dynamics in Cystic Fibrosis Bronchial Epithelium. PloS ONE 8, e78593.
Schmid, A., Baumlin, N., Ivonnet, P., Dennis, J.S., Campos, M., Krick, S., et al. (2015). Roflumilast partially reverses smoke-induced mucociliary dysfunction. Respir. Res. 16, 135.
Seybold, Z.V., Mariassy, A.T., Stroh, D., Kim, C.S., Gazeroglu, H. and Wanner, A. (1990). Mucociliary interaction in vitro: effects of physiological and inflammatory stimuli. J. Appl. Physiol. 68, 1421-1426.
Shephard, K.L. and Rahmoune, H. (1994). Evaporation-induced changes in airway surface liquid on an isolated guinea pig trachea. J. Appl. Physioly. 76, 1156-1165.
Siu, K.K.W., Morgan, K.S., Paganin, D.M., Boucher, R., Uesugi, K., Yagi, N., et al. (2008). Phase contrast X-ray imaging for the non-invasive detection of airway surfaces and lumen characteristics in mouse models of airway disease. Eur. J. Radiol. 68, S22-S26.
Song, Y., Namkung, W., Nielson, D.W., Lee, J.W., Finkbeiner, W.E. and Verkman, A.S. (2009). Airway surface liquid depth measured in ex vivo fragments of pig and human trachea: dependence on Na+ and Cl- channel function. Am. J. Physiol. Lung Cell. Mol. Physiol. 297, L1131-1140.
Tarran, R., Grubb, B.R., Gatzy, J.T., Davis, C.W. and Boucher, R.C. (2001). The relative roles of passive surface forces and active ion transport in the modulation of airway surface liquid volume and composition. J. Gen. Physiol. 118, 223-236.
Tarran, R. and Boucher, R.C. (2002). Thin-film measurements of airway surface liquid volume/composition and mucus transport rates in vitro. Cystic fibrosis methods and protocols. Springer, pp.479-492.
Tarran, R., Button, B., Picher, M., Paradiso, A.M., Ribeiro, C.M., Lazarowski, E.R., et al. (2005). Normal and cystic fibrosis airway surface liquid homeostasis The effects of phasic shear stress and viral infections. J. Biol. Chem. 280, 35751-35759.
Tarran, R., Trout, L., Donaldson, S.H. and Boucher, R.C. (2006). Soluble mediators, not cilia, determine airway surface liquid volume in normal and cystic fibrosis superficial airway epithelia. J. Gen. Physiol. 127, 591-604.
Widdicombe, J. and Widdicombe, J. (1995). Regulation of human airway surface liquid. Respir. Physiol. 99, 3-12.
Wu, D.X.Y., Lee, C., Widdicombe, J. and Bastacky, J. (1996). Ultrastructure of tracheal surface liquid: low‐temperature scanning electron microscopy. Scanning 18, 589-592.
Wu, D.X.-Y., Lee, C.Y.C., Uyekubo, S.N., Choi, H.K., Bastacky, S.J. and Widdicombe, J.H. (1998). Regulation of the depth of surface liquid in bovine trachea. Am. J. Physiol. Lung Cell. Mol. Physiol. 274, L388-L395.
Xu, X., Balsiger, R., Tyrrell, J., Boyaka, P.N., Tarran, R. and Cormet-Boyaka, E., 2015. Cigarette smoke exposure reveals a novel role for the MEK/ERK1/2 MAPK pathway in regulation of CFTR. Biochimica et biophysica acta. 1850(6), 1224-1232.
Yager, D., Cloutier, T., Feldman, H., Bastacky, J., Drazen, J. and Kamm, R., 1994. Airway surface liquid thickness as a function of lung volume in small airways of the guinea pig. Journal of Applied Physiology. 77(5), 2333-2340.
Zhang, S., Blount, A.C., Mcnicholas, C.M., Skinner, D.F., Chestnut, M., Kappes, J.C., et al., 2013. Resveratrol enhances airway surface liquid depth in sinonasal epithelium by increasing cystic fibrosis transmembrane conductance regulator open probability. PloS one. 8(11), e81589.